5-oxo-6,8,11,14-eicosatetraenoic acid
Homo sapiens, Comparative Toxicogenomics Database, MeSH C080828

5-oxo-6,8,11,14-eicosatetraenoic acid results in increased secretion of protein:
- CSF2 (PMID 15136573)
